Organism: Corynebacterium aurimucosum ATCC 700975
Source: RegPrecise 3
Regulator type: Transcription factor
Regulation mode: repressor
Size: 1 genes in 1 operons
Method: comparative genomics reconstruction; positions are relative to the first gene's start codon

Regulated operons:
- gdh. Site: AATTTAGGTCGATTGATAGAAAAC at -86 (score 5.1). Genes: gdh (cauri_1607): NADP-specific glutamate dehydrogenase (EC 1.4.1.4).

Regulon: AmtR regulon
Biological process: Nitrogen metabolism
Effector: GlnK-AMP, signal transduction protein
Regulator family: TetR
Regulator locus tag: cauri_0817
Regulog: AmtR - Corynebacteriaceae
